iDPM21RW: Model of Dolosigranulum pigrum 83VPs KB5 (BioModels MODEL2012220003): Nicotinate and nicotinamide metabolism - Dolosigranulum pigrum
Organism: Dolosigranulum pigrum
17 reactions and 9 genes.

- 2 H+ + NADH + O2 + 6-Hydroxynicotinate => CO2 + H2O + NAD+ + 2,5-Dihydroxypyridine in the cytosol. 6 hydroxynicotinic acid monooxygenase (EC 1.14.13.114), no gene assigned.
- O2 + 2,5-Dihydroxypyridine => H+ + N-Formyl maleamic acid in the cytosol. 2 5 dihydroxypyridine dioxygenase (EC 1.13.11.9), no gene assigned.
- H2O + N-Formyl maleamic acid => Formate + H+ + Maleamate in the cytosol. N Formyl maleate deformylase (EC 3.5.1.106), no gene assigned.
- H2O + Maleamate => Ammonium + Maleate in the cytosol. Pyrazinamidase (EC 3.5.1.107), encoded by WP_112767618.1.
- Maleate <=> Fumarate in the cytosol. Maleate cis trans isomerase (EC 5.2.1.1), no gene assigned.
- H2O + NAD+ => AMP + 2 H+ + NMN in the cytosol. NAD diphosphatase (EC 3.6.1.9, 3.6.1.22), encoded by WP_143333496.1.
- ATP + H+ + NMN => NAD+ + Diphosphate in the cytosol. Nicotinamide-nucleotide adenylyltransferase (EC 2.7.7.1, 2.7.7.18), encoded by WP_112788365.1.
- H2O + NMN => Phosphate + N Ribosylnicotinamide in the cytosol. Nicotinamide ribonucleotide phosphohydrolase (EC 3.1.3.5, 3.1.3.-), encoded by WP_143333026.1.
- Phosphate + N Ribosylnicotinamide <=> H+ + Nicotinamide + Alpha-D-Ribose 1-phosphate in the cytosol. Purine nucleoside phosphorylase (EC 2.4.2.1, 2.4.2.-), encoded by WP_004636113.1.
- H2O + Nicotinamide => Nicotinate + Ammonium in the cytosol. Nicotinamidase (EC 3.5.1.19), encoded by WP_111948894.1 or WP_112767618.1.
- ATP + NAD+ => ADP + H+ + NADP+ in the cytosol. NAD kinase (EC 2.7.1.23), encoded by WP_004636716.1.
- H2O + NADP+ => NAD+ + Phosphate in the cytosol. NADP phosphatase (EC 3.1.3.1, 3.1.3.2, 3.1.3.-), no gene assigned.
- H2O + NADP+ + Succinic semialdehyde => 2 H+ + NADPH + Succinate in the cytosol. Succinate-semialdehyde dehydrogenase (NADP) (EC 1.2.1.79, 1.2.1.16), encoded by WP_143333377.1.
- ATP + Deamino-NAD+ + Ammonium => AMP + H+ + NAD+ + Diphosphate in the cytosol. NAD synthase (nh3) (EC 6.3.1.5, 6.3.5.1), encoded by WP_143333662.1.
- ATP + Nicotinate D-ribonucleoside => ADP + H+ + Nicotinate D-ribonucleotide in the cytosol. Nicotinate D-ribonucleotide synthase (ATP) (EC 2.7.1.173), no gene assigned.
- ATP + H+ + Nicotinate D-ribonucleotide <=> Deamino-NAD+ + Diphosphate in the cytosol. Nicotinate-nucleotide adenylyltransferase (EC 2.7.7.1, 2.7.7.18), encoded by WP_112788365.1.
- H2O + Nicotinate D-ribonucleotide => Phosphate + Nicotinate D-ribonucleoside in the cytosol. 5'-nucleotidase (EC 3.1.3.5, 3.1.3.-), encoded by WP_143333026.1.